Type: synthetic organic

Targets:
- cathepsin L [CTSL] (inhibitor, inhibition; pIC50 10.2; human; PMID 38181791)
- CoV 3C-like (main) protease (inhibitor, inhibition; pIC50 7.8; sars-cov-2; PMID 38181791)
- CoV 3C-like (main) protease (inhibitor, inhibition; pIC50 8.6; sars-cov-2; PMID 38181791)

Ligand: AC1115